IFNG signaling integrity in colorectal cancer immunity and immunotherapy
IFNγ signaling integrity in colorectal cancer immunity and immunotherapy. Wan Du, et al. Cell Mol Immunol. 2022 Jan;19(1):23-32. PMC8752802, F6

Targeting the IFNγ signaling pathway in colorectal cancer therapy. Targeting EZH2 (enhancer of zeste homolog 2), DNMTs (DNA methyltransferases), TET (ten–eleven translocation family of protein 2), and palmitoylation can rescue and stimulate the expression of key IFNγ signaling genes and enhance antigen presentation, T-cell activation, and T-cell trafficking in colorectal cancer

Automatic matches of the figure's words to Homo sapiens gene names (unchecked): CXCL9, CXCL10, STAT1, EZH2, JAK1, JAK2, IFNGR1
Automatic matches of the figure's words to Mus musculus gene names (unchecked): Cxcl9, Cxcl10, Stat1, te, Ezh2, Jak1, Jak2, Ifngr1
